microRNA: hsa-miR-4713-3p
Species: Mus musculus
Database: miRTarBase
Content: experimentally tested microRNA to target interactions; genes are those of the organism named

Weak evidence from HITS-CLIP聽, PMID 24038734 (1):
- Cd59a (CD59a antigen)
